TAF2 (SGD:S000000638)
Organism: Saccharomyces cerevisiae S288C
Type: Gene Ontology causal activity model

Annotated activities:
- TAF2 has chromatin binding [PMID 10818000]
- TAF2 acts in transcription by RNA polymerase II [PMID 12138208]
Other statements:
- TAF2 (part of transcription factor TFIID complex) [PMID 15448131]